FADH2-C4alpha-hydroperoxide (cpd38295) in ModelSEED biochemistry

formula C27H33N9O17P2, charge -2; SMILES Cc1cc2c(cc1C)N(C[C@H](O)[C@H](O)[C@H](O)COP(=O)([O-])OP(=O)([O-])OC[C@H]1O[C@@H](n3cnc4c(N)ncnc43)[C@H](O)[C@@H]1O)C1=NC(=O)NC(=O)C1(OO)N2; InChIKey GPSQSNUPRVYZDD-XDHWKVHASA-L

ChEBI 142775

Formed in:
- NADH + O2 + FAD + H+ => NAD + FADH2-C4alpha-hydroperoxide (rxn54506)
- NADPH + O2 + FAD + H+ => NADP + FADH2-C4alpha-hydroperoxide (rxn54526)
Consumed in:
- NADPH + 2 H+ + Rifamycin + FADH2-C4alpha-hydroperoxide <=> H2O + NADP + FADH2 + rifamycin SV hemiaminal (rxn54512)
- NADH + 2 H+ + Rifamycin + FADH2-C4alpha-hydroperoxide <=> H2O + NAD + FADH2 + rifamycin SV hemiaminal (rxn54528)
- NADPH + Rifampin + FADH2-C4alpha-hydroperoxide <=> H2O + NADP + FADH2 + rifampicin hemiaminal (rxn54530)
- NADH + Rifampin + FADH2-C4alpha-hydroperoxide <=> H2O + NAD + FADH2 + rifampicin hemiaminal (rxn54534)